TRP120
Ehrlichia chaffeensis, UbiBrowser, known E3 ligase substrates

E3 family: Other

Substrates (1):
- FBXW7: PMID 32353058
